Source: MiMeDB, the Microbial Metabolites Database

Reactions (main precursor => main product)
PE(12:0/10:0) => 1,2-Diacyl-sn-glycerol (didodecanoyl, n-C12:0); enzyme: Kdo(2)-lipid A phosphoethanolamine 7''-transferase; found in 1 microbe, among them Escherichia coli; source PathBank
PE(16:0/16:0) => Phosphoethanolamine KDO(2)-lipid (A); enzyme: Kdo(2)-lipid A phosphoethanolamine 7''-transferase; found in 1 microbe, among them Escherichia coli; source PathBank
(KDO)2-lipid A => 7-O-[2-aminoethoxy(hydroxy)phosphoryl]-alpha-Kdo-(2->4)-alpha-Kdo-(2->6)-lipid A; enzyme: Kdo(2)-lipid A phosphoethanolamine 7''-transferase; found in 2 microbes, among them Escherichia coli, Salmonella enterica; source RHEA
alpha-Kdo-(2->4)-alpha-Kdo-(2->6)-lipid IVA => 7-O-[2-aminoethoxy(hydroxy)phosphoryl]-alpha-Kdo-(2->4)-alpha-Kdo-(2->6)-lipid IVA; enzyme: Kdo(2)-lipid A phosphoethanolamine 7''-transferase; found in 2 microbes, among them Escherichia coli, Salmonella enterica; source RHEA

Reaction type: Transfer of Kdo(2)-lipid A phosphoethanolamine